EC 2.5.1.82: hexaprenyl diphosphate synthase [geranylgeranyl-diphosphate specific]

Other names: (all-trans)-hexaprenyl-diphosphate synthase
Class: Transferases (EC 2.-.-.-) > Transferring alkyl or aryl groups, other than methyl groups (EC 2.5.-.-) > Transferring alkyl or aryl groups, other than methyl groups (EC 2.5.1.-)
Reaction catalysed:
- 2 isopentenyl diphosphate + (2E,6E,10E)-geranylgeranyl diphosphate = all-trans-hexaprenyl diphosphate + 2 diphosphate
Rhea reactions: 2 isopentenyl diphosphate + (2E,6E,10E)-geranylgeranyl diphosphate = all-trans-hexaprenyl diphosphate + 2 diphosphate (RHEA:27555)
Comments:
- The enzyme prefers geranylgeranyl diphosphate to farnesyl diphosphate as an allylic substrate and does not show activity for geranyl diphosphate and prenyl diphosphate.
- Formerly EC 2.5.1.33.
Cofactors recorded on its proteins: Mg(2+) (1)

Swiss-Prot proteins (1 in 1 organisms):
- Saccharolobus solfataricus (strain ATCC 35092 / DSM 1617 / JCM 11322 / P2) (Sulfolobus solfataricus): gdS-2 (Q97W92)
